MTO1 (SGD:S000003205)
GO-CAM causal activity model. Organism: Saccharomyces cerevisiae S288C.

Annotated activities:
- MTO1 acts in mitochondrial tRNA wobble uridine modification [PMID 15509579]
- MTO1 has no recorded molecular function [GO_REF:0000015]
Other statements:
- MTO1 (located in mitochondrion) [PMID 9774408]